Caption: General metabolic network of the central carbon metabolism of lactobacilli. Extracellular substrates and products are underlined. G6P, glucose 6-phosphate; F6P, fructose 6-phosphate; FbP, fructose 1:6-bisphosphate; DHAP, dihydroxyacetone phosphate; GAP, glyceraldehyde 3-phosphate; Pyr, pyruvate; AcP, acetylphosphate; AcCoA, acetyl-CoA; OAA, oxaloacetate; X5P, xylulose 5-phosphate. As major metabolic routes, the Embden-Meyerhof-Parnas pathway (EMP), the phosphoketolase pathway (PPK), and citrate metabolism are considered. The different transport systems for glucose and fructose uptake by L. plantarum (dashed arrows) and L. fermentum (solid arrows) are also considered. To facilitate flux calculation, it is assumed that in either case fructose enters the EMP pathway at the level of fructose 6-phosphate.
Paper: Core Fluxome and Metafluxome of Lactic Acid Bacteria under Simulated Cocoa Pulp Fermentation Conditions. Philipp Adler, et al. Appl Environ Microbiol. 2013 Sep;79(18):5670-5681. PMC3754185, F1
Pathway figure: General metabolic network of the central carbon metabolism of lactobacilli
